EC 1.1.5.2: glucose 1-dehydrogenase (PQQ, quinone) (BRENDA) (part 1 of 8)
Synonyms: (PQQ)GDH, aldose sugar dehydrogenase, Asd, beta-D-glucose:(acceptor) 1-oxidoreductase, D-glucose:(pyrroloquinoline-quinone) 1-oxidoreductase, dehydrogenase, glucose (pyrroloquinoline-quinone), EC 1.1.99.17, GCD, GDH, GDH-B, GDH1, GdhA, GDHm, GlcDH, glucose dehydrogenase, glucose dehydrogenase (PQQ dependent), glucose dehydrogenase (pyrroloquinoline-quinone), glucose dehydrogenase Amano 5, m-GDH, membrane glucose dehydrogenase, membrane-bound glucose dehydrogenase, membrane-bound PQQ-dependent glucose dehydrogenase, mGDH, PQQ GDH, PQQ glucose dehydrogenase, PQQ-dependent GDH, PQQ-dependent glucose dehydrogenase, PQQ-dependent mGDH, PQQ-dependent soluble glucose dehydrogenase, PQQ-GDH, PQQ-glucose dehydrogenase, PQQ-linked GCD, PQQ-sGDH, PqqC, PQQGDH, PQQGDH-B, pyrroloquinoline quinone dependent glucose dehydrogenase, pyrroloquinoline quinone glucose dehydrogenase, pyrroloquinoline quinone-dependent glucose dehydrogenase, QGDH, quinone-dependent glucose dehydrogenase, quinoprotein aldose sugar dehydrogenase, quinoprotein D-glucose dehydrogenase, quinoprotein glucose dehydrogenase, quinoprotein glucose DH, s-GDH, sGDH, sGDH-PQQ, soluble glucose dehydrogenase, soluble PQQ-dependent glucose dehydrogenase, soluble quinoprotein (PQQ-containing) glucose dehydrogenase, Tt_ASD, water-soluble PQQ glucose dehydrogenase, water-soluble pyrroquinoline quinone glucose dehydrogenase
BRENDA pathways: glycogen metabolism
KEGG pathways: Biosynthesis of secondary metabolites; Pentose phosphate pathway
MetaCyc pathways: L-ascorbate biosynthesis VIII (engineered pathway); glucose and glucose-1-phosphate degradation; glucose degradation (oxidative)

Protein:
- Klebsiella aerogenes, Pseudomonas aeruginosa, Acinetobacter calcoaceticus, Escherichia coli, Acinetobacter lwoffii, Agrobacterium tumefaciens, Azotobacter vinelandii, Rhizobium leguminosarum, Pseudomonas sp., Gluconobacter oxydans, Acetobacter aceti, Klebsiella pneumoniae, Pseudomonas fluorescens, Rhizobium tropici, Sinorhizobium meliloti, Acinetobacter calcoaceticus LMD79.41, Erwinia sp., Erwinia sp. 34-1, Streptomyces coelicolor, Acinetobacter sp., Escherichia coli YU423, Sorangium cellulosum, Sorangium cellulosum So ce56, Acinetobacter calcoaceticus L.M.D. 79.41, Klebsiella pneumoniae MGH 78578, Serratia marcescens, Serratia marcescens CTM 50650, Pseudomonas putida, Pseudomonas putida KT 2240, Arthrobacter globiformis, Arthrobacter globiformis C224, Acinetobacter sp. SK2, Gluconacetobacter diazotrophicus [Duine 1983, Geiger 1986, Cleton-Jansen 1990, Van Schie 1987, Dokter 1987, Matsushita 1989a, Matsushita 1989b, Geiger 1989, Matsushita 1986, Matsushita 1982a, Matsushita 1982b, Ameyama 1981, Yoshida 1999, Bernardelli 2001, Elias 2001, Elias 2000, Olsthoorn 1998, Yamada 1998, Yamada 1993, Sode 1999, Cozier 1999, Heuberger 2000, Iswantini 2000, Olsthoorn 1996, Sode 2000]
- further papers [Dewanti 1998, Oubrie 1999b, Okuda 2004, Ivanova 2003, Yamada 2003, Lapenaite 2004, Yoshida 2003, Igarashi 2003, Sanchez-Weatherby 2006, Southall 2006, Lau 2007, Ivnitski 2007, Mustafa 2008a, Ikebukuro 2007a, Ikebukuro 2007b, Mustafa 2008b, Laurinavicius 2008, Sashidhar 2010, Hofer 2011, Yu 2012, Durand 2011, Puehringer 2010, Ben Farhat 2013, Stredansky 2013, An 2016]
- further papers [Scherbahn 2014, Guo 2016a, Babanova 2014, Duine 2016, Guo 2016b, Nakashima 2016, Xue 2015, Bharwad 2020, Lisdat 2020]
- 2 enzyme forms, a soluble and a membrane-bound one; Acinetobacter calcoaceticus [Reddy 2004]
- 2 isozymes PQQGDH-A and PQQGDH-B; Acinetobacter calcoaceticus [Yoshida 2002]
- LMD 70.9 and LMD 79.39; Acinetobacter calcoaceticus [Duine 1979]
- LMD 79.41; Acinetobacter calcoaceticus LMD 79.41, Acinetobacter calcoaceticus [Dokter 1986, Dokter 1987, Matsushita 1989c]
- NCTC 418; Klebsiella pneumoniae [Hommes 1989]
- enzyme s-GDH; Acinetobacter calcoaceticus, Acinetobacter calcoaceticus L.M.D. 79.41 [Laurinavicius 2003]
- expression in Escherichia coli; Acinetobacter calcoaceticus [Igarashi 1999]
- formerly Acetobacter diazotrophicus; Gluconacetobacter diazotrophicus, Gluconacetobacter diazotrophicus PAL 5 [Sara-Paez 2015]
- gene gdhS; Serratia marcescens, Serratia marcescens CMS2526 [Fender 2012]
- gene gox0265 or mgdh; Gluconobacter oxydans [Meyer 2013]
- isozyme PQQGDH-B; Escherichia coli, Acinetobacter calcoaceticus [Sode 2002, Igarashi 2004b]
- m-GDH; Erwinia sp., Erwinia sp. 34-1 [Laurinavicius 2003]
- soil-isolate; Pseudomonas aeruginosa, Pseudomonas aeruginosa P4 [Buch 2008]
- soluble enzyme form sGDH; Acinetobacter calcoaceticus [Oubrie 2003]
- strain ATCC 13525; Pseudomonas fluorescens [Buch 2008]
- type I enzyme; Escherichia coli, Klebsiella aerogenes, Pseudomonas sp. [Dokter 1986]
- type II enzyme; Gluconobacter oxydans [Dokter 1986]
- type II enzyme; LMD 79.41; Acinetobacter calcoaceticus [Dokter 1986]
- A0A0J6JEN3; Pseudomonas taetrolens [Oh 2020]
- gcd (D4P700) (gene gcd, encoded in the operon pqqABCDEF together with cofactor pyrroloquinoline quinone, PQQ); Pantoea ananatis, Pantoea ananatis SC17(0) [Andreeva 2011]
- gcd (P15877); Escherichia coli [James 2003]
- gcd (Q92RB3); Sinorhizobium meliloti [Bernardelli 2008]
- gdhB (P13650); Acinetobacter calcoaceticus [Oubrie 1999a, Yamada 2003, Koh 2003, Lisdat 2020]
- gdhB (P13650) (isozyme PQQGDH-B); Acinetobacter calcoaceticus [Igarashi 2004a, Tanaka 2005]
- gdhB (P13650) (precursor); Acinetobacter calcoaceticus [Hamamatsu 2006]
- I7A144; Thermus thermophilus, Thermus thermophilus HJ6 [Kim 2016]
- PAE2689 (Q8ZUN8); Pyrobaculum aerophilum, Pyrobaculum aerophilum DSM 7523 [Sakuraba 2010, Sakamoto 2015]

Reaction and mechanism:
- D-glucose + ubiquinone = D-glucono-1,5-lactone + ubiquinol (active site structure); Acinetobacter calcoaceticus, Escherichia coli [Yamada 2003, James 2003]
- D-glucose + ubiquinone = D-glucono-1,5-lactone + ubiquinol (active site structure contains a loop 6BC region which does not directly interact with the substrates); Escherichia coli [Sode 2002]
- D-glucose + ubiquinone = D-glucono-1,5-lactone + ubiquinol (active site structure from crystal structure, and detailed catalytic mechanism); Acinetobacter calcoaceticus [Oubrie 2003]
- D-glucose + ubiquinone = D-glucono-1,5-lactone + ubiquinol (active site structure, putative catalytic mechanism and cycle involving Asp466 and Lys493); Escherichia coli [Yamada 2003]
- D-glucose + ubiquinone = D-glucono-1,5-lactone + ubiquinol (catalytic mechanism); Erwinia sp. [Ivanova 2003]
- D-glucose + ubiquinone = D-glucono-1,5-lactone + ubiquinol (catalytic mechanism, His144, Arg228, and Asn229 are involved); Acinetobacter calcoaceticus [Reddy 2004]
- D-glucose + ubiquinone = D-glucono-1,5-lactone + ubiquinol (hexa uni ping-pong mechanism); Acinetobacter calcoaceticus [Geiger 1986]
- D-glucose + ubiquinone = D-glucono-1,5-lactone + ubiquinol (ping pong reaction mechanism); Acinetobacter calcoaceticus [Durand 2011]
- D-glucose + ubiquinone = D-glucono-1,5-lactone + ubiquinol (ping-pong mechanism); Acinetobacter calcoaceticus [Dokter 1986]

Natural substrates and products:
- activity of the enzyme is regulated by both the glucose dehydrogenase apo-enzyme synthesis and the synthesis of the cofactor pyrroloquinoline quinone; Klebsiella pneumoniae [Hommes 1989]
- evolutionary analysis of PQQ-containing proteins, overview; Escherichia coli, Acinetobacter calcoaceticus [Yamada 2003]
- the enzyme has a ubiquinone reacting site close to the periplasmic side of the membrane and thus its electron transfer to ubiquinone appears to be incapable of forming a proton electrochemical gradient across the inner membrane; Escherichia coli [Yamada 1993]
- the membrane-bound enzyme donates electrons directly to ubiquinone during the oxidation of D-glucose, and these electrons are subsequently transferred to ubiquinol oxidase in the respiratory chain; Escherichia coli [Elias 2001]
- beta-D-glucose + ubiquinone -> D-glucono-1,5-lactone + ubiquinol; Acinetobacter calcoaceticus [Oubrie 2003]
- D-glucose + ? -> D-glucono-1,5-lactone + ? (physiological electron acceptor in not known); Acinetobacter calcoaceticus [Yamada 2003]
- D-glucose + pyrroloquinoline quinone -> D-glucono-1,5-lactone + pyrroloquinoline quinol; Pyrobaculum aerophilum [Sakuraba 2010]
- D-glucose + pyrroloquinoline quinone -> D-glucono-1,5-lactone + pyrroloquinoline quinol (enzyme donates electrons directly to ubiquinone in the respiratory chain); Gluconobacter oxydans [Matsushita 1989a]
- D-glucose + pyrroloquinoline quinone -> D-glucono-1,5-lactone + pyrroloquinoline quinol (linked to the respiratory chain of a wide variety of bacteria); Gluconobacter oxydans [Matsushita 1989a]
- D-glucose + pyrroloquinoline quinone -> D-glucono-1,5-lactone + pyrroloquinoline quinol (membrane-bound enzyme functions by linking to the respiratory chain via ubiquinone); Acinetobacter calcoaceticus, Acinetobacter calcoaceticus LMD 79.41 [Matsushita 1989c]
- D-glucose + ubiquinone -> D-glucono-1,5-lactone + ubiquinol; Acinetobacter calcoaceticus, Acinetobacter calcoaceticus LMD79.41, Escherichia coli, Streptomyces coelicolor, Serratia marcescens, Serratia marcescens CMS2526, Gluconobacter oxydans, Pantoea ananatis, Pantoea ananatis SC17(0), Serratia marcescens CTM 50650, Pseudomonas putida, Pseudomonas putida KT 2240 [Okuda 2004, Tanaka 2005, Sanchez-Weatherby 2006, Hamamatsu 2006, Southall 2006, Sashidhar 2010, Fender 2012, Meyer 2013, Andreeva 2011, Durand 2011, Ben Farhat 2013, Stredansky 2013, An 2016, Scherbahn 2014, Guo 2016a, Babanova 2014, Duine 2016, Guo 2016b, Nakashima 2016]
- D-glucose + ubiquinone -> D-glucono-1,5-lactone + ubiquinol (a pivotal PQQ-containing quinoprotein coupled to the respiratory chain in the periplasmic oxidation of alcohols and sugars); Escherichia coli [Yamada 2003]
- D-glucose + ubiquinone -> D-glucono-1,5-lactone + ubiquinol (preferred substrate); Acinetobacter calcoaceticus, Acinetobacter calcoaceticus L.M.D. 79.41, Arthrobacter globiformis, Arthrobacter globiformis C224 [Yu 2012, Xue 2015]
- D-glucose + ubiquinone -> D-glucono-1,5-lactone + ubiquinol (transfers electrons to the cytochrome oxidase through ubiquinone in the electron transport chain); Escherichia coli [James 2003]

Substrates and products:
- 2-hydroxy-1,4-naphthoquinone, tetramethyl-1,4-benzoquinone, and 2-methyl-1,4-naphthoquinone are no redox mediators for the enzyme; Erwinia sp., Erwinia sp. 34-1 [Lapenaite 2004]
- PQQ-GDH has a broad specificity toward the oxidation of aldose sugars (hexoses, pentoses, mono- and disaccharides) into the corresponding lactones and the reduction of artificial electron acceptors; Acinetobacter calcoaceticus [Durand 2011]
- absolute specificity with respect to the C1 position, only sugars are oxidized which have the same configuration of the H/OH substituents at this site as the beta-anomer of glucose. Absolute specificity with respect to the overall conformation of the sugar molecule, sugars with a 4C1 chair conformation are substrates, those with a 1C4 one are not. The nature and configuration of the substituents at the 3-position are hardly relevant for activity, and an equatorial pyranose group at the 4-position exhibits only a specific hindering of the binding of the aldose moiety of a disaccharide; Acinetobacter calcoaceticus [Olsthoorn 1998]
- less than 8% activity with D-mannitol, D-sorbitol, D-trehalose, D-arabinose, D-glucose 6-phosphate, methal-alpha-D-glucopyranose, D-mannose, sucrose, D-maltose, and D-lactose. No activity with gluconic acid and D-fructose; Gluconacetobacter diazotrophicus, Gluconacetobacter diazotrophicus PAL 5 [Sara-Paez 2015]
- no activity with D-gluconate, D-sorbose, D-mannose, D-fructose, malic acid, sucrose, and citric acid; Arthrobacter globiformis, Arthrobacter globiformis C224 [Xue 2015]
- no activity with D-glucosamine, L-altrose, L-lyxose, L-talose, L-mannose, D-altrose, D-arabinose, L-xylose, L-glucose, L-galactose, D-talose, and L-allose; Acinetobacter calcoaceticus [Stredansky 2013]
- substrate specificities of recombinant wild-type and mutant enzymes, overview; Acinetobacter calcoaceticus [Igarashi 2004a]
- substrate specificities of wild-type and mutant isozyme PQQGDH-B, overview; Escherichia coli [Sode 2002]
- substrate specificity of native and immobilized enzyme; Acinetobacter calcoaceticus, Acinetobacter calcoaceticus L.M.D. 79.41 [Laurinavicius 2003]
- substrate specificity of native and immobilized enzyme, maltose is a poor substrate; Erwinia sp., Erwinia sp. 34-1 [Laurinavicius 2003]
- substrate specificity of recombinant wild-type and mutant enzymes; Escherichia coli [James 2003]
- substrate specificity of the enzyme in presence or absence of different recombinant peptide ligands, overview; Escherichia coli [Yoshida 2003]
- substrate specificity of the recombinant enzyme produced in Pichia pastoris; Acinetobacter calcoaceticus [Yoshida 2002]
- the enzyme catalyzes only oxidation of D-aldoses and aldose derivatives; Gluconobacter oxydans [Meyer 2013]
- the oxidation of dissacharides by the enzyme can be considered as an in vitro artefact caused by the removal of the enzyme from its natural environment; Acinetobacter calcoaceticus, Acinetobacter calcoaceticus LMD 79.41 [Dokter 1987]
- 2-amino-D-glucose + pyrroloquinoline quinone -> 2-amino-D-glucono-1,5-lactone + pyrroloquinoline quinol; Escherichia coli [Cozier 1999]
- 2-deoxy-D-glucose + 2,6-dichlorophenolindolphenol -> 2-deoxy-D-glucono-1,5-lactone + ?; Acinetobacter calcoaceticus [Igarashi 2004a]
- 2-deoxy-D-glucose + 2,6-dichlorophenolindophenol -> 2-deoxy-D-glucono-1,5-lactone + reduced 2,6-dichlorophenolindophenol (3% activity compared to D-glucose); Sorangium cellulosum, Sorangium cellulosum So ce56 [Hofer 2011]
- 2-deoxy-D-glucose + oxidized N-methylphenazonium methyl sulfate -> 2-deoxy-D-glucono-1,5-lactone + reduced N-methylphenazonium methyl sulfate; Acinetobacter calcoaceticus [Oubrie 1999b]
- 2-deoxy-D-glucose + phenazine methosulfate -> 2-deoxy-D-glucono-1,5-lactone + reduced phenazine methosulfate; Thermus thermophilus, Thermus thermophilus HJ6 [Kim 2016]
- 2-deoxy-D-glucose + pyrroloquinoline quinone -> 2-deoxy-D-glucono-1,5-lactone + pyrroloquinoline quinol; Acinetobacter calcoaceticus, Acinetobacter calcoaceticus LMD 79.41, Escherichia coli [Dokter 1987, Cozier 1999, Igarashi 1999]
- 2-deoxy-D-glucose + ubiquinone -> 2-deoxy-D-glucono-1,5-lactone + ubiquinol; Escherichia coli, Gluconobacter oxydans [James 2003, Meyer 2013]
- 2-deoxy-D-glucose + ubiquinone -> 2-deoxy-D-glucono-1,5-lactone + ubiquinol (96% activity compared to D-glucose); Gluconacetobacter diazotrophicus, Gluconacetobacter diazotrophicus PAL 5 [Sara-Paez 2015]
- 2-deoxy-D-glucose + ubiquinone -> 2-deoxy-D-glucono-1,5-lactone + ubiquinol (low activity); Escherichia coli [Yoshida 2003]
- 2-deoxy-D-glucose + ubiquinone -> 2-deoxy-D-glucono-1,5-lactone + ubiquinol (low activity, recombinant isozyme PQQGDH-B); Acinetobacter calcoaceticus [Yoshida 2002]
- 3-deoxy-D-glucose + pyrroloquinoline quinone -> 3-deoxy-D-glucono-1,5-lactone + pyrroloquinoline quinol; Escherichia coli [Cozier 1999]
- 3-methyl-alpha-methyl-D-glucopyranose + ubiquinone -> D-xylono-1,5-lactone + ubiquinol (20% activity compared to D-glucose); Gluconacetobacter diazotrophicus, Gluconacetobacter diazotrophicus PAL 5 [Sara-Paez 2015]
- 3-O-methyl-D-glucose + 2,6-dichlorophenolindolphenol -> 3-O-methyl-D-glucono-1,5-lactone + ?; Acinetobacter calcoaceticus [Igarashi 2004a, Koh 2003, Igarashi 2004b]
- 3-O-methyl-D-glucose + pyrroloquinoline quinone -> 3-O-methyl-D-glucono-1,5-lactone + pyrroloquinoline quinol; Escherichia coli, Acinetobacter calcoaceticus [Cozier 1999, Igarashi 1999]
- 3-O-methyl-D-glucose + ubiquinone -> 3-O-methyl-D-glucono-1,5-lactone + ubiquinol; Escherichia coli [Sode 2002, James 2003, Yoshida 2003]
- 3-O-methyl-D-glucose + ubiquinone -> 3-O-methyl-D-glucono-1,5-lactone + ubiquinol (recombinant isozyme PQQGDH-B); Acinetobacter calcoaceticus [Yoshida 2002]
- 6-deoxy-D-glucose + pyrroloquinoline quinone -> 6-deoxy-D-glucono-1,5-lactone + pyrroloquinoline quinol; Escherichia coli [Cozier 1999]
- allose + 2,6-dichlorophenolindolphenol -> ?; Acinetobacter calcoaceticus [Igarashi 2004a, Koh 2003, Igarashi 2004b]
- allose + ubiquinone -> ? + ubiquinol; Escherichia coli [Sode 2002, Yoshida 2003]
- allose + ubiquinone -> ? + ubiquinol (recombinant isozyme PQQGDH-B); Acinetobacter calcoaceticus [Yoshida 2002]
- alpha-D-lactose + phenazine methosulfate -> alpha-D-lactono-1,5-lactone + reduced phenazine methosulfate; Thermus thermophilus, Thermus thermophilus HJ6 [Kim 2016]
- beta-D-glucose + ubiquinone -> D-glucono-1,5-lactone + ubiquinol (redox-related structural changes, overview); Acinetobacter calcoaceticus [Oubrie 2003]

References:
[Duine 1979] Duine, J.A.; Frank, J.; van Zeeland, J.K. Glucose dehydrogenase from Acinetobacter calcoaceticus: a quinoprotein (1979), FEBS Lett., 108, 443-446.
[Duine 1983] Duine, J.A.; Frank, J.; Jongejan, J.A. Detection and determination of pyrroloquinoline quinone, the coenzyme of quinoproteins (1983), Anal. Biochem., 133, 239-243.
[Geiger 1986] Geiger, O.; Goerisch, H. Crystalline quinoprotein glucose dehydrogenase from Acinetobacter calcoaceticus (1986), Biochemistry, 25, 6043-6048.
[Dokter 1986] Dokter, P.; Frank, J.; Duine, J.A. Purification and characterization of quinoprotein glucose dehydrogenase from Acinetobacter calcoaceticus L.M.D. 79.41 (1986), Biochem. J., 239, 163-167.
[Cleton-Jansen 1990] Cleton-Jansen, A.M.; Goosen, N.; Fayet, O.; van de Putte, P. Cloning, mapping, and sequencing of the gene encoding Escherichia coli quinoprotein glucose dehydrogenase (1990), J. Bacteriol., 172, 6308-6315.
[Hommes 1989] Hommes, R.W.J.; Herman, P.T.D.; Postma, P.W.; Tempest, D.W.; Neijssel, O.M. The separate roles of PQQ and apo-enzyme syntheses in the regulation of glucose dehydrogenase activity in Klebsiella pneumoniae NCTC 418 (1989), Arch. Microbiol., 151, 257-260.
[Van Schie 1987] Van Schie, B.J.; de Mooy, O.H.; Linton, J.D.; van Dijken, J.P.; Kuenen, J.G. PQQ-dependent production of gluconic acid by Acinetobacter, Agrobacterium and Rhizobium species (1987), J. Gen. Microbiol., 133, 867-875.
[Dokter 1987] Dokter, P.; Pronk, J.T.; van Schie, B.J.; van Dijken, J.P.; Duine, J.A. The in vivo and in vitro substrate specificity of quinoprotein glucose dehydrogenase of Acinetobacter calcoaceticus LMD79.41 (1987), FEMS Microbiol. Lett., 43, 195-200.
[Matsushita 1989a] Matsushita, K.; Shinagawa, E.; Adachi, O.; Amiyama, M. Reactivity with ubiquinone of quinoprotein D-glucose dehydrogenase from Gluconobacter suboxydans (1989), J. Biochem., 105, 633-637.
[Matsushita 1989b] Matsushita, K.; Shinagawa, E.; Adachi, O.; Ameyama, M. Quinoprotein D-glucose dehydrogenase of the Acinetobacter calcoaceticus respiratory chain: membrane-bound and soluble forms are different molecular species (1989), Biochemistry, 28, 6276-6280.
[Geiger 1989] Geiger, O.; Goerisch, H. Reversible thermal inactivation of the quinoprotein glucose dehydrogenase from Acinetobacter calcoaceticus (1989), Biochem. J., 261, 415-421.
[Matsushita 1989c] Matsushita, K.; Shinagawa, E.; Adachi, O.; Ameyama, M. Quinoprotein D-glucose dehydrogenase in Acinetobacetr calcoaceticus LMD 79.41: purification and characterization of the membrane-bound enzyme distinct from the soluble enzyme (1989), Antonie van Leeuwenhoek, 56, 63-72.
[Matsushita 1986] Matsushita, K.; Shinagawa, E.; Inoue, T.; Adachi, O.; Ameyama, M. Immunological evidence for two types of PQQ-dependent D-glucose dehydrogenase in bacterial membranes and the location of the enzyme in Escherichia coli (1986), FEMS Microbiol. Lett., 37, 141-144.
[Matsushita 1982a] Matsushita, K.; Ameyama, M. D-Glucose dehydrogenase from Pseudomonas fluorescens, membrane-bound (1982), Methods Enzymol., 89, 149-154.
[Matsushita 1982b] Matsushita, K.; Ohno, Y.; Shinagawa, E.; Adachi, O.; Ameyama, M. Membrane-bound, electron transport-linked, D-glucose dehydrogenase of Pseudomonas fluorescens. Interaction of the purified enzyme with ubiquinone or phospholipid (1982), Agric. Biol. Chem., 46, 1007-1011.
[Ameyama 1981] Ameyama, M.; Shinagawa, E.; Matsushita, K.; Adachi, O. L-Glucose dehydrogenase of Gluconobacter suboxydans: solubilization, purification and characterization (1981), Agric. Biol. Chem., 45, 851-861.
[Oubrie 1999a] Oubrie, A.; Rozeboom, H.J.; Kalk, K.H.; Duine, J.A.; Dijkstra, B.W. The 1.7 A crystal structure of the apo form of the soluble quinoprotein glucose dehydrogenase from Acinetobacter calcoaceticus reveals a novel internal conserved sequence repeat (1999), J. Mol. Biol., 289, 319-333.
[Yoshida 1999] Yoshida, H.; Kojima, K.; Witarto, A.B.; Sode, K. Engineering a chimeric pyrroloquinoline quinone glucose dehydrogenase: improvement of EDTA tolerance, thermal stability and substrate specificity (1999), Protein Eng., 12, 63-70.
[Bernardelli 2001] Bernardelli, C.E.; Luna, M.F.; Galar, M.L.; Boiardi, J.L. Periplasmic PQQ-dependent glucose oxidation in free-living and symbiotic rhizobia (2001), Curr. Microbiol., 42, 310-315.
[Elias 2001] Elias, M.; Tanaka, M.; Sakai, M.; Toyama, H.; Matsushita, K.; Adachi, O.; Yamada, M. C-terminal periplasmic domain of Escherichia coli quinoprotein glucose dehydrogenase transfers electrons to ubiquinone (2001), J. Biol. Chem., 276, 48356-48361.
[Elias 2000] Elias, M.D.; Tanaka, M.; Izu, H.; Matsushita, K.; Adachi, O.; Yamada, M. Functions of amino acid residues in the active site of Escherichia coli pyrroloquinoline quinone-containing quinoprotein glucose dehydrogenase (2000), J. Biol. Chem., 275, 7321-7326.
[Olsthoorn 1998] Olsthoorn, A.J.; Duine, J.A. On the mechanism and specificity of soluble, quinoprotein glucose dehydrogenase in the oxidation of aldose sugars (1998), Biochemistry, 37, 13854-13861.
[Yamada 1998] Yamada, M.; Inbe, H.; Tanaka, M.; Sumi, K.; Matsushita, K.; Adachi, O. Mutant isolation of the Escherichia coli quinoprotein glucose dehydrogenase and analysis of crucial residues Asp-730 and His-775 for its function (1998), J. Biol. Chem., 273, 22021-22027.
[Yamada 1993] Yamada, M.; Sumi, K.; Matsushita, K.; Adachi, O.; Yamada, Y. Topological analysis of quinoprotein glucose dehydrogenase in Escherichia coli and its ubiquinone-binding site (1993), J. Biol. Chem., 268, 12812-12817.
[Sode 1999] Sode, K.; Shirahane, M.; Yoshida, H. Construction and characterization of a linked-dimeric pyrroloquinoline quinone glucose dehydrogenase (1999), Biotechnol. Lett., 21, 707-710.
[Cozier 1999] Cozier, G.E.; Salleh, R.A.; Anthony, C. Characterization of the membrane quinoprotein glucose dehydrogenase from Escherichia coli and characterization of a site-directed mutant in which histidine-262 has been changed to tyrosine (1999), Biochem. J., 340, 639-647.
[Heuberger 2000] Heuberger, E.H.M.L.; Poolman, B. A spectroscopic assay for the analysis of carbohydrate transport reactions (2000), Eur. J. Biochem., 267, 228-234.
[Iswantini 2000] Iswantini, D.; Kano, K.; Ikeda, T. Kinetics and thermodynamics of activation of quinoprotein glucose dehydrogenase apoenzyme in vivo and catalytic activity of the activated enzyme in Escherichia coli cells (2000), Biochem. J., 350, 917-923.
[Igarashi 1999] Igarashi, S.; Ohtera, T.; Yoshida, H.; Witarto, A.B.; Sode, K. Construction and characterization of mutant water-soluble PQQ glucose dehydrogenases with altered K(m) values--site-directed mutagenesis studies on the putative active site (1999), Biochem. Biophys. Res. Commun., 264, 820-824.
[Olsthoorn 1996] Olsthoorn, A.J.J.; Duine, J.A. Production, characterization, and reconstitution of recombinant quinoprotein glucose dehydrogenase (soluble type; EC 1.1.99.17) apoenzyme of Acinetobacter calcoaceticus (1996), Arch. Biochem. Biophys., 336, 42-48.
[Sode 2000] Sode, K.; Ootera, T.; Shirahane, M.; Witarto, A.B.; Igarashi, S.; Yoshida, H. Increasing the thermal stability of the water-soluble pyrroloquinoline quinone glucose dehydrogenase by single amino acid replacement (2000), Enzyme Microb. Technol., 26, 491-496.
[Dewanti 1998] Dewanti, A.R.; Duine, J.A. Reconstitution of membrane.integrated quinoprotein glucose dehydrogenase apoenzyme with PQQ and the holoenzyme‘s mechanism of action (1998), Biochemistry, 37, 6810-6818.
[Oubrie 1999b] Oubrie, A.; Rozeboom, H.J.; Dijkstra, B.W. Active-site structure of the soluble quinoprotein glucose dehydrogenase complexed with methylhydrazine: A covalent cofactor-inhibitor complex (1999), Proc. Natl. Acad. Sci. USA, 96, 11787-11791.
[Sode 2002] Sode, K.; Igarashi, S.; Morimoto, A.; Yoshida, H. Construction of engineered water-soluble PQQ glucose dehydrogenase with improved substrate specificity (2002), Biocatal. Biotransform., 20, 405-412.
[Okuda 2004] Okuda, J.; Sode, K. PQQ glucose dehydrogenase with novel electron transfer ability (2004), Biochem. Biophys. Res. Commun., 314, 793-797.
[Ivanova 2003] Ivanova, E.V.; Ershov, A.Y.; Laurinavicius, V.; Meskus, R.; Ryabov, A.D. Comparative kinetic study of D-glucose oxidation by ruthenium(III) compounds catalyzed by FAD-dependent glucose oxidase and PQQ-dependent glucose dehydrogenase (2003), Biochemistry, 68, 407-415.
[Oubrie 2003] Oubrie, A. Structure and mechanism of soluble glucose dehydrogenase and other PQQ-dependent enzymes (2003), Biochim. Biophys. Acta, 1647, 143-151.
[Yamada 2003] Yamada, M.; Elias, M.D.; Matsushita, K.; Migita, C.T.; Adachi, O. Escherichia coli PQQ-containing quinoprotein glucose dehydrogenase: its structure comparison with other quinoproteins (2003), Biochim. Biophys. Acta, 1647, 185-192.
[James 2003] James, P.L.; Anthony, C. The metal ion in the active site of the membrane glucose dehydrogenase of Escherichia coli (2003), Biochim. Biophys. Acta, 1647, 200-205.
[Lapenaite 2004] Lapenaite, I.; Kurtinaitiene, B.; Anusevicius, Z.; Sarlauskas, J.; Bachmatova, I.; Marcinkeviciene, L.; Laurinavicius, V.; Ramanavicius, A. Some quinone derivatives as redox mediators for PQQ-dependent glucose dehydrogenase (2004), Biologia (Bratisl. ), 1, 20-22.
[Laurinavicius 2003] Laurinavicius, V.; Razumiene, J.; Kurtinaitiene, B.; Gureviciene, V.; Marcinkeviciene, L.; Bachmatova, I. Comparative characterization of soluble and membrane-bound PQQ-glucose dehydrogenases (2003), Biologia (Bratisl. ), 2, 31-34.
[Igarashi 2004a] Igarashi, S.; Hirokawa, T.; Sode, K. Engineering PQQ glucose dehydrogenase with improved substrate specificity. Site-directed mutagenesis studies on the active center of PQQ glucose dehydrogenase (2004), Biomol. Eng., 21, 81-89.
[Koh 2003] Koh, H.; Igarashi, S.; Sode, K. Surface charge engineering of PQQ glucose dehydrogenase for downstream processing (2003), Biotechnol. Lett., 25, 1695-1701.
[Yoshida 2003] Yoshida, H.; Yagi, Y.; Ikebukuro, K.; Sode, K. Improved substrate specificity of water-soluble pyrroloquinoline quinone glucose dehydrogenase by a peptide ligand (2003), Biotechnol. Lett., 25, 301-305.
[Tanaka 2005] Tanaka, S.; Igarashi, S.; Ferri, S.; Sode, K. Increasing stability of water-soluble PQQ glucose dehydrogenase by increasing hydrophobic interaction at dimeric interface (2005), BMC Biochem., 6, 1.
[Yoshida 2002] Yoshida, H.; Araki, N.; Tomisaka, A.; Sode, K. Secretion of water soluble pyrroloquinoline quinone glucose dehydrogenase by recombinant Pichia pastoris (2002), Enzyme Microb. Technol., 30, 312-318.
[Reddy 2004] Reddy, S.Y.; Bruice, T.C. Mechanism of glucose oxidation by quinoprotein soluble glucose dehydrogenase: insights from molecular dynamics studies (2004), J. Am. Chem. Soc., 126, 2431-2438.
[Igarashi 2004b] Igarashi, S.; Sode, K. Construction and characterization of heterodimeric soluble quinoprotein glucose dehydrogenase (2004), J. Biochem. Biophys. Methods, 61, 331-338.
[Igarashi 2003] Igarashi, S.; Sode, K. Stabilization of quaternary structure of water-soluble quinoprotein glucose dehydrogenase (2003), Mol. Biotechnol., 24, 97-104.
[Sanchez-Weatherby 2006] Sanchez-Weatherby, J.; Southall, S.; Oubrie, A. Crystallization of quinoprotein glucose dehydrogenase variants and homologues by microseeding (2006), Acta Crystallogr. Sect. F, 62, 518-521.
[Hamamatsu 2006] Hamamatsu, N.; Suzumura, A.; Nomiya, Y.; Sato, M.; Aita, T.; Nakajima, M.; Husimi, Y.; Shibanaka, Y. Modified substrate specificity of pyrroloquinoline quinone glucose dehydrogenase by biased mutation assembling with optimized amino acid substitution (2006), Appl. Microbiol. Biotechnol., 73, 607-617.
[Southall 2006] Southall, S.M.; Doel, J.J.; Richardson, D.J.; Oubrie, A. Soluble aldose sugar dehydrogenase from Escherichia coli: a highly exposed active site conferring broad substrate specificity (2006), J. Biol. Chem., 281, 30650-30659.
[Lau 2007] Lau, C.; Borgmann, S.; Maciejewska, M.; Ngounou, B.; Gruendler, P.; Schuhmann, W. Improved specificity of reagentless amperometric PQQ-sGDH glucose biosensors by using indirectly heated electrodes (2007), Biosens. Bioelectron., 22, 3014-3020.
[Ivnitski 2007] Ivnitski, D.; Atanassov, P.; Apblett, C. Direct bioelectrocatalysis of PQQ-dependent glucose dehydrogenase (2007), Electroanalysis, 19, 1562-1568.
[Mustafa 2008a] Mustafa, G.; Ishikawa, Y.; Kobayashi, K.; Migita, C.T.; Elias, M.; Nakamura, S.; Tagawa, S.; Yamada, M. Amino acid residues interacting both with the bound quinone and coenzyme, pyrroloquinoline quinone, in Escherichia coli membrane-bound glucose dehydrogenase (2008), J. Biol. Chem., 283, 22215-22221.
[Ikebukuro 2007a] Ikebukuro, K.; Morita, Y.; Yoshida, W.; Sode, K. Construction of target molecule sensing system using aptameric enzyme subunit based on PQQGDH activity (2007), Nucleic Acids Symp. Ser., 51, 401-402.
[Ikebukuro 2007b] Ikebukuro, K.; Takase, M.; Sode, K. Selection of DNA aptamers that inhibit enzymatic activity of PQQGDH and its application (2007), Nucleic Acids Symp. Ser., 51, 403-404.
[Buch 2008] Buch, A.; Archana, G.; Naresh Kumar, G. Metabolic channeling of glucose towards gluconate in phosphate-solubilizing Pseudomonas aeruginosa P4 under phosphorus deficiency (2008), Res. Microbiol., 159, 635-642.
[Mustafa 2008b] Mustafa, G.; Ishikawa, Y.; Kobayashi, K.; Migita, C.T.; Tagawa, S.; Yamada, M. Function of a bound ubiquinone in Escherichia coli quinoprotein glucose dehydrogenase (2008), Biofactors, 32, 23-29.
[Laurinavicius 2008] Laurinavicius, V.; Kurtinaitiene, B.; Stankeviciute, R. Behavior of PQQ glucose dehydrogenase on Prussian blue-modified carbon electrode (2008), Electroanalysis, 20, 1391-1395.
[Bernardelli 2008] Bernardelli, C.; Luna, M.; Galar, M.; Boiardi, J. Symbiotic phenotype of a membrane-bound glucose dehydrogenase mutant of Sinorhizobium meliloti (2008), Plant Soil, 313, 217-225.
[Sakuraba 2010] Sakuraba, H.; Yokono, K.; Yoneda, K.; Watanabe, A.; Asada, Y.; Satomura, T.; Yabutani, T.; Motonaka, J.; Ohshima, T. Catalytic properties and crystal structure of quinoprotein aldose sugar dehydrogenase from hyperthermophilic archaeon Pyrobaculum aerophilum (2010), Arch. Biochem. Biophys., 502, 81-88.
[Sashidhar 2010] Sashidhar, B.; Inampudi, K.K.; Guruprasad, L.; Kondreddy, A.; Gopinath, K.; Podile, A.R. Highly conserved Asp-204 and Gly-776 are important for activity of the quinoprotein glucose dehydrogenase of Escherichia coli and for mineral phosphate solubilization (2010), J. Mol. Microbiol. Biotechnol., 18, 109-119.
[Hofer 2011] Hofer, M.; Boensch, K.; Greiner-Stoeffele, T.; Ballschmiter, M. Characterization and engineering of a novel pyrroloquinoline quinone dependent glucose dehydrogenase from Sorangium cellulosum So ce56 (2011), Mol. Biotechnol., 47, 253-261.
[Fender 2012] Fender, J.E.; Bender, C.M.; Stella, N.A.; Lahr, R.M.; Kalivoda, E.J.; Shanks, R.M. Serratia marcescens quinoprotein glucose dehydrogenase activity mediates medium acidification and inhibition of prodigiosin production by glucose (2012), Appl. Environ. Microbiol., 78, 6225-6235.
[Meyer 2013] Meyer, M.; Schweiger, P.; Deppenmeier, U. Effects of membrane-bound glucose dehydrogenase overproduction on the respiratory chain of Gluconobacter oxydans (2013), Appl. Microbiol. Biotechnol., 97, 3457-3466.
[Yu 2012] Yu, Y.; Wei, P.; Zhu, X.; Huang, L.; Cai, J.; Xu, Z. High-level production of soluble pyrroloquinoline quinone-dependent glucose dehydrogenase in Escherichia coli (2012), Eng. Life Sci., 12, 574-582.
[Andreeva 2011] Andreeva, I.G.; Golubeva, L.I.; Kuvaeva, T.M.; Gak, E.R.; Katashkina, J.I.; Mashko, S.V. Identification of Pantoea ananatis gene encoding membrane pyrroloquinoline quinone (PQQ)-dependent glucose dehydrogenase and pqqABCDEF operon essential for PQQ biosynthesis (2011), FEMS Microbiol. Lett., 318, 55-60.
[Durand 2011] Durand, F.; Limoges, B.; Mano, N.; Mavre, F.; Miranda-Castro, R.; Saveant, J.M. Effect of substrate inhibition and cooperativity on the electrochemical responses of glucose dehydrogenase. Kinetic characterization of wild and mutant types (2011), J. Am. Chem. Soc., 133, 12801-12809.
[Puehringer 2010] Puehringer, S.; RoseFigura, J.; Metlitzky, M.; Toyama, H.; Klinman, J.P.; Schwarzenbacher, R. Structural studies of mutant forms of the PQQ-forming enzyme PqqC in the presence of product and substrate (2010), Proteins, 78, 2554-2562.
[Sakamoto 2015] Sakamoto, H.; Uchii, T.; Yamaguchi, K.; Koto, A.; Takamura, E.; Satomura, T.; Sakuraba, H.; Ohshima, T.; Suye, S. Construction of a biocathode using the multicopper oxidase from the hyperthermophilic archaeon, Pyrobaculum aerophilum: towards a long-life biobattery (2015), Biotechnol. Lett., 37, 1399-1404.
[Ben Farhat 2013] Ben Farhat, M.; Fourati, A.; Chouayekh, H. Coexpression of the pyrroloquinoline quinone and glucose dehydrogenase genes from Serratia marcescens CTM 50650 conferred high mineral phosphate-solubilizing ability to Escherichia coli (2013), Appl. Biochem. Biotechnol., 170, 1738-1750.
[Stredansky 2013] Stredansky, M.; Monosik, R.; Mastihuba, V.; Sturdik, E. Monitoring of PQQ-dependent glucose dehydrogenase substrate specificity for its potential use in biocatalysis and bioanalysis (2013), Appl. Biochem. Biotechnol., 171, 1032-1041.
[An 2016] An, R.; Moe, L.A. Regulation of pyrroloquinoline quinone-dependent glucose dehydrogenase activity in the model rhizosphere-dwelling bacterium Pseudomonas putida KT2440 (2016), Appl. Environ. Microbiol., 82, 4955-4964.
[Scherbahn 2014] Scherbahn, V.; Putze, M.T.; Dietzel, B.; Heinlein, T.; Schneider, J.J.; Lisdat, F. Biofuel cells based on direct enzyme-electrode contacts using PQQ-dependent glucose dehydrogenase/bilirubin oxidase and modified carbon nanotube materials (2014), Biosens. Bioelectron., 61, 631-638.
[Guo 2016a] Guo, Z.; Johnston, W.A.; Stein, V.; Kalimuthu, P.; Perez-Alcala, S.; Bernhardt, P.V.; Alexandrov, K. Engineering PQQ-glucose dehydrogenase into an allosteric electrochemical Ca(2+) sensor (2016), Chem. Commun. (Camb.), 52, 485-488.
[Babanova 2014] Babanova, S.; Matanovic, I.; Atanassov, P. Quinone-modified surfaces for enhanced enzyme-electrode interactions in pyrroloquinoline-quinone-dependent glucose dehydrogenase anodes (2014), ChemElectroChem, 1, 2017-2028.
[Duine 2016] Duine, J.A.; Strampraad, M.J.; Hagen, W.R.; de Vries, S. The cooperativity effect in the reaction of soluble quinoprotein (PQQ-containing) glucose dehydrogenase is not due to subunit interaction but to substrate-assisted catalysis (2016), FEBS J., 283, 3604-3612.
[Guo 2016b] Guo, Z.; Murphy, L.; Stein, V.; Johnston, W.A.; Alcala-Perez, S.; Alexandrov, K. Engineered PQQ-glucose dehydrogenase as a universal biosensor platform (2016), J. Am. Chem. Soc., 138, 10108-10111.
[Nakashima 2016] Nakashima, Y.; Mizoshita, N.; Tanaka, H.; Nakaoki, Y. Amphiphilic polymer mediators promoting electron transfer on bioanodes with PQQ-dependent glucose dehydrogenase (2016), Langmuir, 32, 12986-12994.
[Xue 2015] Xue, Q.; Wei, Z.; Sun, W.; Cui, F.; Yu, S.; Zhou, Q.; Liu, J. 2-Keto-D-gluconate-yielding membrane-bound D-glucose dehydrogenase from Arthrobacter globiformis C224: purification and characterization (2015), Molecules, 20, 846-862.
[Sara-Paez 2015] Sara-Paez, M.; Contreras-Zentella, M.; Gomez-Manzo, S.; Gonzalez-Valdez, A.A.; Gasca-Licea, R.; Mendoza-Hernandez, G.; Escamilla, J.E.; Reyes-Vivas, H. Purification and characterization of the membrane-bound quinoprotein glucose dehydrogenase of Gluconacetobacter diazotrophicus PAL 5 (2015), Protein J., 34, 48-59.
[Kim 2016] Kim, H.; Wang, J.; Lee, J.; Park, A.; Park, H.; Jeon, S. Biochemical and structural characterization of quinoprotein aldose sugar dehydrogenase from Thermus thermophilus HJ6 Mutational analysis of Tyr156 in the substrate-binding site (2016), Arch. Biochem. Biophys., 608, 20-26 .
[Bharwad 2020] Bharwad, K.; Rajkumar, S. Modulation of PQQ-dependent glucose dehydrogenase (mGDH and sGDH) activity by succinate in phosphate solubilizing plant growth promoting Acinetobacter sp. SK2 (2020), 3 Biotech, 10, 5 .
[Lisdat 2020] Lisdat, F. PQQ-GDH - Structure, function and application in bioelectrochemistry (2020), Bioelectrochemistry, 134, 107496 .
[Oh 2020] Oh, Y.R.; Jang, Y.A.; Lee, S.S.; Kim, J.H.; Hong, S.H.; Han, J.J.; Eom, G.T. Enhancement of lactobionic acid productivity by homologous expression of quinoprotein glucose dehydrogenase in Pseudomonas taetrolens (2020), J. Agric. Food Chem., 68, 12336-12344 .